(GlcNAc)5(Man)3(Asn)1 (cpd21517) in ModelSEED biochemistry

KEGG G00020

Formed in:
- UDP-N-acetylglucosamine + (GlcNAc)4(Man)3(Asn)1 <=> UDP + (GlcNAc)5(Man)3(Asn)1 (rxn39577)
Consumed in:
- UDP-N-acetylglucosamine + (GlcNAc)5(Man)3(Asn)1 <=> UDP + (GlcNAc)6(Man)3(Asn)1 (rxn39581)